Reaction: Oxidized ferredoxin III + R-FNR <-> R-FNR-FdIII complex (SABIO-RK)

Zea mays: enzyme, Q41736, FDX3 (P27788), Q41736, FDX3 (P27788). Source: Differential interaction of maize root ferredoxin:NADP(+) oxidoreductase with photosynthetic and non-photosynthetic ferredoxin isoproteins (PMID 10889253).
  - Oxidized ferredoxin III + R-FNR => R-FNR-FdIII complex; tissue root